probable ATP-binding component of ABC transporter (PA2308)

Organism: Pseudomonas aeruginosa PAO1
Location: Cytoplasmic Membrane
Specific function: ATP binding, ATPase activity

Gene Ontology
Function: ATP binding; ATPase activity